Characterised fungal biosynthetic genes: elsinochromes (FunBGCs)

Organism: Elsinoe fawcettii

Genes, in cluster order
- OXR1 (ABZ01832.1): oxidoreductase OXR1

References: PMID 18957608